Forms and Methods for Interferon’s Encapsulation
Forms and Methods for Interferon’s Encapsulation. Thelvia I. Ramos, et al. Pharmaceutics. 2021 Oct;13(10):1533. PMC8538586, F3

Type III Interferons Production and Activity. Type III IFNs act on epithelial cells and tissue-resident neutrophils, dendritic cells, macrophages, B cells, and plasmacytoid dendritic cells. Like the type I IFN pathway, IFN-λ induction starts with PRR (TLR and RLR) recognition of the respective PAMPs. Receptor-ligand binding triggers the IFN-λ induction cascade via NFκß, resulting in the activation and translocation to the nucleus of IFN regulatory factors IRF3 and IRF7, which induce the expression of type III IFN. After its release to the extracellular milieu, IFN-λ binds to its heterodimeric receptor (IFNLR), which consists of two subunits: α-subunit (IL28RA) and β-subunit (IL10RB). IFN-λ-IFNLR trimeric complex formation leads to the activation of JAK1 and TYK2, followed by the phosphorylation of STAT1 and STAT-2. Afterward, STAT1 and STAT-2 translocate to the nucleus and induce the expression of hundreds of ISGs with antiviral activity. Type I and III IFNs both show a complex mechanism of feedback loops, leading to autocrine and paracrine signaling. Even though epithelial cells are the primary source of type III IFN, macrophages, monocytes, and dendritic cells can also secrete them. Created with BioRender.com.

Possible Homo sapiens genes, matched automatically to the figure's text: MAVS, IRF3, STAT1, IL10RB, STAT2, IFNAR1, IFIT1, IFNAR2, MX1
